Tricarboxylic acid cycle in Rhodopseudomonas palustris (strain BisA53)

Class: Carbohydrate metabolism

Sub-pathway: succinate from succinyl-CoA (ligase route)
Step 1 of 1: Succinate--CoA ligase [ADP-forming] subunit beta, gene sucC (RPE_0299), UniProt Q07UX6, EC 6.2.1.5
  succinyl-CoA + ADP + phosphate => succinate + ATP + CoA [RHEA:17661]
  succinyl-CoA + GDP + phosphate => GTP + succinate + CoA [RHEA:22120]
  Cofactors: Mg(2+)
  Function: Succinyl-CoA synthetase functions in the citric acid cycle (TCA), coupling the hydrolysis of succinyl-CoA to the synthesis of either ATP or GTP and thus represents the only step of substrate-level phosphorylation in the TCA. The beta subunit provides nucleotide specificity of the enzyme and binds the substrate succinate, while the binding sites for coenzyme A and phosphate are found in the alpha subunit.
  Evidence for the pathway: by sequence model
